MNXR205410: reaction in the MetaNetX namespace

Reaction: (S)-carnitine + (8Z,11Z)-eicosadienoyl-CoA = (8Z,11Z)-Icosa-8,11-dienoylcarnitine + CoA
Mass and charge balanced.
Compounds:
- (S)-carnitine (MNXM1105736; chebi:11060), C7H15NO3, charge 0, SMILES C[N+](C)(C)C[C@@H](O)CC(=O)[O-]
- (8Z,11Z)-eicosadienoyl-CoA (MNXM1371775; chebi:78670), C41H66N7O17P3S, charge -4, SMILES CCCCCCCC/C=C\C/C=C\CCCCCCC(=O)SCCNC(=O)CCNC(=O)[C@H](O)C(C)(C)COP(=O)([O-])OP(=O)([O-])OC[C@H]1O[C@@H](N2C=NC3=C2N=CN=C3N)[C@H](O)[C@@H]1OP(=O)([O-])[O-]
- (8Z,11Z)-Icosa-8,11-dienoylcarnitine (MNXM1505055; hmdb:HMDB0241575), C27H49NO4, charge 0, SMILES CCCCCCCCC=CCC=CCCCCCCC(=O)OC(CC(=O)[O-])C[N+](C)(C)C
- CoA (MNXM727276; chebi:57287), C21H32N7O16P3S, charge -4, SMILES CC(C)(COP(=O)([O-])OP(=O)([O-])OC[C@H]1O[C@@H](N2C=NC3=C2N=CN=C3N)[C@H](O)[C@@H]1OP(=O)([O-])[O-])[C@@H](O)C(=O)NCCC(=O)NCCS

The same reaction in each source database:
- VMH HMR_2690: L-Carnitine + 8Z,11Z-Eicosadienoyl Coenzyme A => Coenzyme A + 8Z,11Z-Eicosadienoylcarnitine
- VMH HMR_2692: L-Carnitine + 8Z,11Z-Eicosadienoyl Coenzyme A => Coenzyme A + 8Z,11Z-Eicosadienoylcarnitine
- VMH HMR_2846: L-Carnitine + 8Z,11Z-Eicosadienoyl Coenzyme A => Coenzyme A + 8Z,11Z-Eicosadienoylcarnitine
